Organism: Homo sapiens
Source: miRTarBase
Content: experimentally tested microRNA to target interactions; genes are those of the organism named

Repressed targets with strong evidence (12):
- DOHH (deoxyhypusine hydroxylase): Luciferase reporter assay, qRT-PCR, Western blot; PMID 22908221
- E2F1 (E2F transcription factor 1): Luciferase reporter assay, Western blot (site tggtggggtgggccctctccaggggg, tggtggggtgggccctctctacgagg); PMID 20510161
- ERBB2 (erb-b2 receptor tyrosine kinase 2): Luciferase reporter assay, Microarray, Western blot; Flow, Immunohistochemistry, Luciferase reporter assay, qRT-PCR, Western blot; Luciferase reporter assay; Luciferase reporter assay, Western blot; Luciferase reporter assay, Microarray, Western blot, Other, Flow, Immunohistochemistry, qRT-PCR; PMID 20864407, 24775712, 24148764, 26718987, 19584056
- FHIT (fragile histidine triad diadenosine triphosphatase): Luciferase reporter assay (site UCCAACUCCCUUAAAAUACCUAG); PMID 21711110
- GRIK3 (glutamate ionotropic receptor kainate type subunit 3): Luciferase reporter assay, Western blotting, qRT-PCR; PMID 32565953
- HOTAIR (HOX transcript antisense RNA): Flow, Immunohistochemistry, Luciferase reporter assay, qRT-PCR, Western blot (site GUCCCGGCUGGAUGCAGGGGA); PMID 24775712
- ING5 (inhibitor of growth family member 5): Immunohistochemistry, Luciferase reporter assay, qRT-PCR, Western blot (site 5'GAGGAATTTTAAGCCAGGGGA3', 5'GAGGAATTTTAAGAAGCCCCA3'); PMID 26497554
- MAP2K7 (mitogen-activated protein kinase kinase 7): Luciferase reporter assay, Western blotting, qRT-PCR (site AGCCCCACAGGGGGCCAGGGGC); PMID 32776229
- NRP2 (neuropilin 2): Luciferase reporter assay, Western blot; Luciferase reporter assay, qRT-PCR, Western blot; Sequencing, Luciferase reporter assay, Western blot, qRT-PCR; PMID 24142150, 27548144, 31807170
- PHLPP1 (PH domain and leucine rich repeat protein phosphatase 1): Luciferase reporter assay; PMID 24825302
- SOCS1 (suppressor of cytokine signaling 1): Luciferase reporter assay, Western blotting, qRT-PCR (site GTATCTTGCACAAACCAGGGT); PMID 36199788
- SP1 (Sp1 transcription factor): Luciferase reporter assay, Flow cytometry; PMID 32621650

Weak evidence from CLASH, PMID 23622248 (316):
AARS1 ABLIM1 ACTG1 ACTR1A ADCY1 ADCY9 AKAP10 AKIRIN1 AMBRA1 ANKRD13D ANKRD52 AP2A2 APBB1 ARAF ARFGEF3 ARHGEF1 ARID1A ARSD ASXL1 ATF3 ATP5F1B ATP5PF ATP8B2 ATRX AURKAIP1
BAG6 BCL9L BOK BRPF1 C10orf88 CAD CAMK2G CAPN15 CARF CDCA4 CDHR3 CDIPT CDKN2D CEMIP2 CEP112 CEP44 CFAP43 CLEC16A COA8 COASY COCH COPS3 COTL1 COX7C CTC1
CTNNB1 CTNND1 CUEDC2 CYTH4 DDX17 DDX21 DDX56 DDX6 DEF8 DEPDC1 DEPDC5 DGKZ DHX8 DLX2 DMAP1 DYNC2H1 E2F2 EARS2 EFNB2 EIF2S3 EIF4A2 EIF4A3 EIF4G2 EN2 ENTPD1
EPB41L2 EPHA7 EXOC6B EXOC7 FAM168B FANCD2 FASN FASTK FBXL5 FBXO44 FLII FLNA FLT4 FUS GAPDH GATAD2B GATD3 GEMIN4 GGT7 GNAS GNB2 GNPAT GNPNAT1 GOLGA8A GPI
GRSF1 GSE1 GSS GTF3C4 GTPBP1 H1-4 H2AC7 H4C15 HAX1 HMGA1 HNRNPH1 HNRNPM HPS1 HSPA1B HSPD1 IARS1 ICMT IGF2BP2 IGFBP5 IL4R ILF2 IRGQ IRS4 KAT2A KCTD20
KLC2 LAMTOR4 LARS1 LDHA LETM1 LRP3 LRRC10B LRRC59 MAP4 MARCKSL1 MARK3 MECP2 MECR MED22 MKI67 MNT MPC1 MPLKIP MRPS26 MTPN MTRFR MYBBP1A MYH9 NAGA NARS1
NCAPD2 NCLN NCS1 NDST1 NEURL1 NIPAL1 NLRX1 NOP2 NRBF2 NRSN2 NUP214 NXT1 P3H3 PCBD1 PDPK1 PDXP PGAM1 PHF23 PHGDH PHLDB3 PI4KB PIGS PIK3R3 PINX1 PITPNA
PITX1 PKIG PLA2G4F PLCH2 PLEKHF1 PLEKHG4 PLXNB2 PMAIP1 POFUT4 POLDIP3 POLR2L POLR2M POLR3H PPARD PPIL1 PRKACA PROSER3 PRRC2A PRRC2B PSMC4 PSMD1 PSMD2 PSMD6 PSMD7 PSME1
PSME3 PTP4A2 PTPN13 PTPRT QKI RANGAP1 RARS1 RASL10B RDX RHOV RNASEH1 RNF145 RNF40 RNMT RPL29 RPL34 RPL36A RPL7A RPLP0 RPS12 RPS14 RPS2 RPS27 RPS3 RPS9
RRBP1 RRP1B RRP7A RTRAF SALL2 SCAF4 SCD SEC16A SEC31A SELENON SF3B2 SFPQ SH3BP2 SH3PXD2A SIRT1 SLC1A5 SLC25A14 SLC25A4 SLC39A8 SLC50A1 SLC9A1 SMG5 SMG6 SMO SMPD4
SNRNP70 SPEN SPTAN1 SPTB SPTBN1 SREBF2 SRF SRRM2 SS18 SSR4 STK35 STX16 SUV39H1 SYK SYNM TAOK2 TCFL5 TCP1 TFCP2 TIA1 TJAP1 TKT TMEM120B TMEM254 TMEM64
TMF1 TNFRSF10B TOMM20 TPI1 TRAP1 TRIM65 TRMT61B TSFM TSG101 TUBB4B TUT1 UBA1 UBE2Q2 UBQLN1 UBR5 USP21 UTRN VAPB VARS1 VPS11 VPS37B WASH3P WNK1 XRCC5 YME1L1
YTHDF1 YY1 ZBTB4 ZDHHC5 ZER1 ZNF286A ZNF483 ZNF503 ZNF512 ZNF512B ZNF598 ZNF607 ZNF608 ZNF629 ZNF714 ZNG1A

Weak evidence from HITS-CLIP, PMID 19536157 (13):
ACIN1, IREB2, GPR26, APOL6, CAPNS1, RCC2, CLDN10, TSKU, NELL2, UBD, TOM1, ITPKB, TMEM184A

Weak evidence from HITS-CLIP, PMID 23313552 (5):
KDELR1, C20orf144, WAC, BTG1, AAR2

Weak evidence from HITS-CLIP, PMID 23824327 (18):
POLR3K, FCHSD1, SPIRE2, SERPINH1, PRICKLE1, THAP1, TMEM151B, YIPF6, CALCOCO2, TMEM109, CDKN3, C2orf15, UBXN7, ZNF207, ERBB3, INMT, TBX2, SPATA3

Weak evidence from HITS-CLIP, PMID 24906430 (1):
NCDN

Weak evidence from HITS-CLIP, PMID 28735896 (4):
- FURIN (furin, paired basic amino acid cleaving enzyme)
- KREMEN1 (kringle containing transmembrane protein 1)
- XPC (XPC complex subunit, DNA damage recognition and repair factor)
- NKX6-3 (NK6 homeobox 3)

Weak evidence from PAR-CLIP, PMID 20371350 (5):
AAK1, FADS6, HES6, VAV2, ZNF487

Weak evidence from PAR-CLIP, PMID 21572407 (3):
- MAZ (MYC associated zinc finger protein)
- STOX2 (storkhead box 2)
- TMEM101 (transmembrane protein 101)

Weak evidence from PAR-CLIP, PMID 22012620 (3):
KCNJ12 OLAH OPRL1

Weak evidence from PAR-CLIP, PMID 22100165 (1):
FAM168A

Weak evidence from PAR-CLIP, PMID 23446348 (2):
- GIGYF1 (GRB10 interacting GYF protein 1)
- NFIB (nuclear factor I B)

Weak evidence from PAR-CLIP, PMID 23592263 (6):
HSPA8, HIC2, UCK1, UNC13A, NACC1, PSMD11

Weak evidence from PAR-CLIP, PMID 23708386 (1):
- GFER (growth factor, augmenter of liver regeneration)

Weak evidence from PAR-CLIP, PMID 26701625 (2):
- ZMIZ1 (zinc finger MIZ-type containing 1)
- BAK1 (BCL2 antagonist/killer 1)

Weak evidence from PAR-CLIP, PMID 27292025 (2):
KDM6B, PFKL

Weak evidence from Sequencing, PAR-CLIP, PMID 20371350 (1):
- ABI2 (abl interactor 2)

Weak evidence from Sequencing, PMID 20371350 (14):
ZC3H4 ARL8A SCML2 TNPO2 MIER3 DYNC2I1 RNF7 VMA21 TM9SF3 HOXC4 HNRNPUL2 DCLRE1B ZNF721 VCPKMT

microRNA: hsa-miR-331-3p
